MNXR143189: Lyso phosphatidylcholine acyltransferase acyltransferase (yeast specific)

Reaction: 2 decanoyl-CoA (MNXM1092836) + 6 dodecanoyl-CoA (MNXM1092909) + 10 tetradecanoyl-CoA (MNXM1104283) + 5 octadecanoyl-CoA (MNXM1104352) + 27 hexadecanoyl-CoA (MNXM1106160) + 24 (9Z)-octadecenoyl-CoA (MNXM1364155) + 17 (9Z)-hexadecenoyl-CoA (MNXM1364251) + 1 Acyl sn glycerol 3 phosphocholine (yeast specific) (MNXM147657) + 9 Octadecynoyl CoA n C182CoA (MNXM1768) = Phosphatidylcholine (yeast specific) (MNXM12651) + 100 CoA (MNXM727276)
Not balanced or not checked.
Compounds:
- decanoyl-CoA (MNXM1092836; chebi:61430), C31H50N7O17P3S, charge -4, SMILES CCCCCCCCCC(=O)SCCNC(=O)CCNC(=O)[C@H](O)C(C)(C)COP(=O)([O-])OP(=O)([O-])OC[C@H]1O[C@@H](N2C=NC3=C2N=CN=C3N)[C@H](O)[C@@H]1OP(=O)([O-])[O-]
- dodecanoyl-CoA (MNXM1092909; chebi:57375), C33H54N7O17P3S, charge -4, SMILES CCCCCCCCCCCC(=O)SCCNC(=O)CCNC(=O)[C@H](O)C(C)(C)COP(=O)([O-])OP(=O)([O-])OC[C@H]1O[C@@H](N2C=NC3=C2N=CN=C3N)[C@H](O)[C@@H]1OP(=O)([O-])[O-]
- tetradecanoyl-CoA (MNXM1104283; chebi:57385), C35H58N7O17P3S, charge -4, SMILES CCCCCCCCCCCCCC(=O)SCCNC(=O)CCNC(=O)[C@H](O)C(C)(C)COP(=O)([O-])OP(=O)([O-])OC[C@H]1O[C@@H](N2C=NC3=C2N=CN=C3N)[C@H](O)[C@@H]1OP(=O)([O-])[O-]
- octadecanoyl-CoA (MNXM1104352; chebi:57394), C39H66N7O17P3S, charge -4, SMILES CCCCCCCCCCCCCCCCCC(=O)SCCNC(=O)CCNC(=O)[C@H](O)C(C)(C)COP(=O)([O-])OP(=O)([O-])OC[C@H]1O[C@@H](N2C=NC3=C2N=CN=C3N)[C@H](O)[C@@H]1OP(=O)([O-])[O-]
- hexadecanoyl-CoA (MNXM1106160; chebi:57379), C37H62N7O17P3S, charge -4, SMILES CCCCCCCCCCCCCCCC(=O)SCCNC(=O)CCNC(=O)[C@H](O)C(C)(C)COP(=O)([O-])OP(=O)([O-])OC[C@H]1O[C@@H](N2C=NC3=C2N=CN=C3N)[C@H](O)[C@@H]1OP(=O)([O-])[O-]
- (9Z)-octadecenoyl-CoA (MNXM1364155; chebi:57387), C39H64N7O17P3S, charge -4, SMILES CCCCCCCC/C=C\CCCCCCCC(=O)SCCNC(=O)CCNC(=O)[C@H](O)C(C)(C)COP(=O)([O-])OP(=O)([O-])OC[C@H]1O[C@@H](N2C=NC3=C2N=CN=C3N)[C@H](O)[C@@H]1OP(=O)([O-])[O-]
- (9Z)-hexadecenoyl-CoA (MNXM1364251; chebi:61540), C37H60N7O17P3S, charge -4, SMILES CCCCCC/C=C\CCCCCCCC(=O)SCCNC(=O)CCNC(=O)[C@H](O)C(C)(C)COP(=O)([O-])OP(=O)([O-])OC[C@H]1O[C@@H](N2C=NC3=C2N=CN=C3N)[C@H](O)[C@@H]1OP(=O)([O-])[O-]
- 1 Acyl sn glycerol 3 phosphocholine (yeast specific) (MNXM147657; biggM:1agpc_SC)
- Octadecynoyl CoA n C182CoA (MNXM1768; biggM:ocdycacoa)
- Phosphatidylcholine (yeast specific) (MNXM12651; biggM:pc_SC)
- CoA (MNXM727276; chebi:57287), C21H32N7O16P3S, charge -4, SMILES CC(C)(COP(=O)([O-])OP(=O)([O-])OC[C@H]1O[C@@H](N2C=NC3=C2N=CN=C3N)[C@H](O)[C@@H]1OP(=O)([O-])[O-])[C@@H](O)C(=O)NCCC(=O)NCCS

The same reaction in each source database:
- BiGG LPCAT_SC (Lyso phosphatidylcholine acyltransferase acyltransferase (yeast specific)): Coenzyme A + 0.01 Phosphatidylcholine  yeast specific C4040H7844N100O800P100 = 0.02 Decanoyl-CoA (n-C10:0CoA) + 0.06 Dodecanoyl-CoA (n-C12:0CoA) + 0.17 Hexadecenoyl-CoA (n-C16:1CoA) + 0.24 Octadecenoyl-CoA (n-C18:1CoA) + 0.27 Palmitoyl-CoA (n-C16:0CoA) + 0.05 Stearoyl-CoA (n-C18:0CoA) + 0.1 Tetradecanoyl-CoA (n-C14:0CoA) + 0.01 1 Acyl sn glycerol 3 phosphocholine  yeast specific C2420H4922N100O700P100 + 0.09 Octadecynoyl CoA  n C182CoA  C39H62N7O17P3S
